KATNA1 (Homo sapiens): relations recorded in PhosphoSitePlus

KATNA1 has its phosphorylation controlled by DYRK2 [PMID 19287380, 23312004, 25159151, 32645325].